MNXR171887: reaction in the MetaNetX namespace

Reaction: N-acetyl-alpha-neuraminosyl-(2->3)-beta-D-galactosyl-(1->4)-[alpha-L-fucosyl-(1->3)]-N-acetyl-beta-D-glucosamine + GDP + H(+) = GDP-beta-L-fucose + N-acetyl-alpha-neuraminosyl-(2->3)-beta-D-galactosyl-(1->4)-N-acetyl-beta-D-glucosamine
Mass and charge balanced.

The same reaction in each source database:
- Rhea 62836: N-acetyl-alpha-neuraminosyl-(2->3)-beta-D-galactosyl-(1->4)-N-acetyl-beta-D-glucosamine + GDP-beta-L-fucose = N-acetyl-alpha-neuraminosyl-(2->3)-beta-D-galactosyl-(1->4)-[alpha-L-fucosyl-(1->3)]-N-acetyl-beta-D-glucosamine + GDP + H(+)
